MNXR205041: reaction in the MetaNetX namespace

Reaction: trans-vaccenic acid + CoA = (11E)-octadecenoyl-CoA + H2O
Mass and charge balanced.
Compounds:
- trans-vaccenic acid (MNXM1372018; chebi:28727), C18H34O2, charge 0, SMILES CCCCCC/C=C/CCCCCCCCCC(=O)O
- CoA (MNXM727276; chebi:57287), C21H32N7O16P3S, charge -4, SMILES CC(C)(COP(=O)([O-])OP(=O)([O-])OC[C@H]1O[C@@H](N2C=NC3=C2N=CN=C3N)[C@H](O)[C@@H]1OP(=O)([O-])[O-])[C@@H](O)C(=O)NCCC(=O)NCCS
- (11E)-octadecenoyl-CoA (MNXM145645; chebi:74296), C39H64N7O17P3S, charge -4, SMILES CCCCCC/C=C/CCCCCCCCCC(=O)SCCNC(=O)CCNC(=O)[C@H](O)C(C)(C)COP(=O)([O-])OP(=O)([O-])OC[C@H]1O[C@@H](N2C=NC3=C2N=CN=C3N)[C@H](O)[C@@H]1OP(=O)([O-])[O-]
- H2O (WATER; mnx:WATER), H2O, charge 0, SMILES [H]O[H]

The same reaction in each source database:
- VMH HMR_0260: Water + vaccenyl coenzyme A => h + Coenzyme A + trans-vaccenate
